YOR131C (SGD:S000005657)
GO-CAM causal activity model. Organism: Saccharomyces cerevisiae S288C.

Annotated activities:
- YOR131C has no recorded biological process [no data found: GO_REF:0000015]
- YOR131C has pyridoxal phosphatase activity [direct assay: PMID 26071590]
Other statements:
- YOR131C (located in cytoplasm) [high throughput direct assay: PMID 14562095]
- YOR131C (located in nucleus) [high throughput direct assay: PMID 14562095]